Organism: Bacillus subtilis 168
Source: SubtiWiki functional category

Genes and their functions:
- adeR (BSU_31920): control of ald expression
   product: transcription activator (PucR family)
   reaction: transcription activation of ald gene expression in the presence of alanine [PMID 22797752]
   effectors: L-alanine [PMID 22797752]
   modification: phosphorylated on Ser-395 [PMID 20509597]
- aimA (BSU_02120): low affinity uptake of serine, glutamate, asparagine, glycine, alanine, and beta-alanine
   product: amino acid importer A
   reaction: uptake of serine [PMID 32743959], glutamate [PMID 33481774], asparagine [PMID 38193659], glycine [PMID 38470260], diaminopropionate [PMID 38470260], alanine [PMID 38470260], and beta-alanine [PMID 38470260] (symport with H+)
   kinetics: KS for glutamate:; - 3.2 mM (at external KCl concentration of 0.1 mM) [PMID 33481774]; - 2.3 mM (at external KCl concentration of 5 mM) [PMID 33481774]
   localization: membrane [PMID 18763711]
- ald (BSU_31930): alanine utilization
   product: L-alanine dehydrogenase
   EC: 1.4.1.1
   reaction: H2O + L-alanine + NAD+ => H+ + NADH + NH4+ + pyruvate (according to UniProt)
   cofactors: NADH [PMID 26202482]
   localization: cytoplasm (according to Swiss-Prot)
- sdaAA (BSU_15860): serine utilization
   product: L-serine deaminase (alpha chain)
   EC: 4.3.1.17
   reaction: L-serine => NH4+ + pyruvate (according to UniProt)
   cofactors: Fe-S cluster [PMID 22686449]
- sdaAB (BSU_15850): serine utilization
   product: L-serine deaminase (beta chain)
   EC: 4.3.1.17
   reaction: L-serine => NH4+ + pyruvate (according to UniProt)
   cofactors: Fe-S cluster [PMID 29292548]
- yrbD (BSU_27810): uptake of alanine
   product: sodium/proton-dependent alanine transporter

Category: Utilization of alanine/ serine

Parent categories: Metabolism > Amino acid/ nitrogen metabolism > Utilization of amino acids
